Reaction class: C1b-C5a:*-O5a:C1d+C2b-C1d+C2b
KEGG reaction class RC02084 (atom-type changes at the reaction centre, the different atoms and the matched atoms)

Substrate-product pairs:
- 2-Ketospirilloxanthin / 2,2'-Diketospirilloxanthin
- Spirilloxanthin / 2-Ketospirilloxanthin
- Hydroxyspheroidene / Hydroxyspheroidenone
- Spheroidene / Spheroidenone

Reactions:
- 2-Ketospirilloxanthin + 2 Oxygen + 4 Reduced ferredoxin + 4 H+ <=> 2,2'-Diketospirilloxanthin + 3 H2O + 4 Oxidized ferredoxin (R07526)
- Spirilloxanthin + 2 Oxygen + 4 Reduced ferredoxin + 4 H+ <=> 2-Ketospirilloxanthin + 3 H2O + 4 Oxidized ferredoxin (R07525)
- Hydroxyspheroidene + 2 Oxygen + 4 Reduced ferredoxin + 4 H+ <=> Hydroxyspheroidenone + 3 H2O + 4 Oxidized ferredoxin (R07538)
- Spheroidene + 2 Oxygen + 4 Reduced ferredoxin + 4 H+ <=> Spheroidenone + 3 H2O + 4 Oxidized ferredoxin (R07537)

Pathways:
- Carotenoid biosynthesis (rn00906)
- Metabolic pathways (rn01100)
- Biosynthesis of secondary metabolites (rn01110)

Orthologs:
- spheroidene monooxygenase [EC:1.14.15.9] (K09847)
